One subsystem of OptFlux repository model AraGEM, a genome-scale metabolic model of Arabidopsis thaliana: 2 reactions.

- L-Citrulline_c [cytosol] <=> L-Citrulline_m [mitochondrion]. TCM32, no gene assigned.
- L-Citrulline_c [cytosol] <=> L-Citrulline_p [plastid]. TCP30, no gene assigned.

Subsystem: L-Citrulline transporter